ioxynil
Coturnix japonica, Comparative Toxicogenomics Database, MeSH C008161

Interactions in context:
- ioxynil inhibits the reaction [Triiodothyronine binds to TTR protein] (PMID 13129501)
